Type: protein
Organism: Homo sapiens

Targets:
- [this protein] up-regulates Mitotic_checkpoint (phenotype) (indirect). PMID 20888775
- [this protein] is a component of MCC (complex). PMID 25092294
- [this protein] up-regulates the activity of APC by phosphorylation. PMID 17709426
- [this protein] up-regulates the activity of CDC20 by phosphorylation. PMID 11030144

Regulator: BUB1B
Identifier: O60566
Protein name: Mitotic checkpoint serine/threonine-protein kinase BUB1 beta